Compound: Methyl palmitate
KEGG compound C16995

Properties
Formula: C17H34O2
Exact mass: 270.2559
Mol weight: 270.45

Classification
Lipids > FA  Fatty acyls > FA07 Fatty esters > FA0710 Short fatty esters

Cross-references
CAS: 112-39-0
PubChem: 96023481
LIPIDMAPS: LMFA07010470
KNApSAcK: C00030755
NIKKAJI: J1.994A
